Compound: Histidine
KEGG compound C00768
Also called: alpha-Amino-1H-imidazole-4-propionic acid

[Properties]
* Formula: C6H9N3O2
* Exact mass: 155.0695
* Mol weight: 155.15

[Comment]
* D-Histidine
* L-Histidine

[Cross-references]
* CAS: 4998-57-6
* PubChem: 4030
* ChEBI: 27570
* KNApSAcK: C00001363
* J-GLOBAL: J221.225K J4.881J
